hsa-miR-6758-3p
Mus musculus, miRTarBase

Content: experimentally tested microRNA to target interactions; genes are those of the organism named

Weak evidence from HITS-CLIP聽, PMID 24038734 (1):
Ablim1
